D-alanine degradation in Burkholderia mallei (strain NCTC 10247)

Class: Amino-acid degradation

Sub-pathway: NH(3) and pyruvate from D-alanine
Step 1 of 1: D-amino acid dehydrogenase, gene dadA (BMA10247_0222), UniProt A3MHR1, EC 1.4.99.-
  a D-alpha-amino acid + A + H2O = a 2-oxocarboxylate + AH2 + NH4(+) [RHEA:18125]
  Cofactors: FAD
  Function: Oxidative deamination of D-amino acids.
